N(4)-acetylcytidine amidohydrolase
Rhea reaction RHEA:62932

Enzyme classification: EC 3.5.1.135, N(4)-acetylcytidine amidohydrolase
Equation: N(4)-acetylcytidine + H2O = cytidine + acetate + H(+)
Left side:
- N(4)-acetylcytidine [N4-acetylcytidine]: CHEBI:70989; formula C11H15N3O6, charge 0; SMILES CC(=O)Nc1ccn([C@@H]2O[C@H](CO)[C@@H](O)[C@H]2O)c(=O)n1
- H2O [water]: CHEBI:15377; formula H2O, charge 0; SMILES O
Right side:
- cytidine: CHEBI:17562; formula C9H13N3O5, charge 0; SMILES Nc1ccn([C@@H]2O[C@H](CO)[C@@H](O)[C@H]2O)c(=O)n1
- acetate: CHEBI:30089; formula C2H3O2, charge -1; SMILES CC(=O)[O-]
- H(+) [hydron]: CHEBI:15378; formula H, charge 1; SMILES [H+]
Reaction SMILES (left to right): CC(=O)NC1=NC(=O)N([C@@H]2O[C@H](CO)[C@@H](O)[C@H]2O)C=C1.[H]O[H]>>NC1=NC(=O)N([C@@H]2O[C@H](CO)[C@@H](O)[C@H]2O)C=C1.CC(=O)[O-].[H+]
Status: approved, chemically balanced.
Gene Ontology function: GO:0106251 N4-acetylcytidine amidohydrolase activity
Cross-references: EcoCyc RXN-21270; MetaCyc RXN-21270

Enzymes curated in Swiss-Prot (80 proteins, 80 organisms):
- Escherichia coli (strain K12): yqfB, N(4)-acetylcytidine amidohydrolase (P67603; experimental; PMID:31964920)
- Citrobacter koseri (strain ATCC BAA-895 / CDC 4225-83 / SGSC4696): CKO_04263, N(4)-acetylcytidine amidohydrolase (A8APA8; by sequence model)
- Cronobacter sakazakii (strain ATCC BAA-894) (Enterobacter sakazakii): ESA_00431, N(4)-acetylcytidine amidohydrolase (A7MR71; by sequence model)
- Edwardsiella ictaluri (strain 93-146): NT01EI_1867, N(4)-acetylcytidine amidohydrolase (C5BGW5; by sequence model)
- Escherichia coli (strain 55989 / EAEC): yqfB, N(4)-acetylcytidine amidohydrolase (B7LF85; by sequence model)
- Escherichia coli (strain ATCC 8739 / DSM 1576 / NBRC 3972 / NCIMB 8545 / WDCM 00012 / Crooks): yqfB, N(4)-acetylcytidine amidohydrolase (B1ITA2; by sequence model)
- Escherichia coli (strain K12 / DH10B): yqfB, N(4)-acetylcytidine amidohydrolase (B1XEI7; by sequence model)
- Escherichia coli (strain K12 / MC4100 / BW2952): yqfB, N(4)-acetylcytidine amidohydrolase (C5A0H2; by sequence model)
- Escherichia coli (strain SE11): yqfB, N(4)-acetylcytidine amidohydrolase (B6I733; by sequence model)
- Escherichia coli (strain SMS-3-5 / SECEC): yqfB, N(4)-acetylcytidine amidohydrolase (B1LDA1; by sequence model)
- Escherichia coli (strain UTI89 / UPEC): yqfB, N(4)-acetylcytidine amidohydrolase (Q1R7D0; by sequence model)
- Escherichia coli O127:H6 (strain E2348/69 / EPEC): yqfB, N(4)-acetylcytidine amidohydrolase (B7UHU9; by sequence model)
- Escherichia coli O139:H28 (strain E24377A / ETEC): yqfB, N(4)-acetylcytidine amidohydrolase (A7ZR09; by sequence model)
- Escherichia coli O157:H7: yqfB, N(4)-acetylcytidine amidohydrolase (P67604; by sequence model)
- Escherichia coli O157:H7 (strain EC4115 / EHEC): yqfB, N(4)-acetylcytidine amidohydrolase (B5YQ93; by sequence model)
- Escherichia coli O17:K52:H18 (strain UMN026 / ExPEC): yqfB, N(4)-acetylcytidine amidohydrolase (B7N7E4; by sequence model)
- Escherichia coli O1:K1 / APEC: yqfB, N(4)-acetylcytidine amidohydrolase (A1AF90; by sequence model)
- Escherichia coli O45:K1 (strain S88 / ExPEC): yqfB, N(4)-acetylcytidine amidohydrolase (B7MM87; by sequence model)
- Escherichia coli O6:H1 (strain CFT073 / ATCC 700928 / UPEC): yqfB, N(4)-acetylcytidine amidohydrolase (Q8FE69; by sequence model)
- Escherichia coli O6:K15:H31 (strain 536 / UPEC): yqfB, N(4)-acetylcytidine amidohydrolase (Q0TDV1; by sequence model)
- Escherichia coli O7:K1 (strain IAI39 / ExPEC): yqfB, N(4)-acetylcytidine amidohydrolase (B7NHW2; by sequence model)
- Escherichia coli O8 (strain IAI1): yqfB, N(4)-acetylcytidine amidohydrolase (B7LYG4; by sequence model)
- Escherichia coli O81 (strain ED1a): yqfB, N(4)-acetylcytidine amidohydrolase (B7MZJ8; by sequence model)
- Escherichia coli O9:H4 (strain HS): yqfB, N(4)-acetylcytidine amidohydrolase (A8A441; by sequence model)
- Escherichia fergusonii (strain ATCC 35469 / DSM 13698 / CCUG 18766 / IAM 14443 / JCM 21226 / LMG 7866 / NBRC 102419 / NCTC 12128 / CDC 0568-73): yqfB, N(4)-acetylcytidine amidohydrolase (B7LPB4; by sequence model)
- Haemophilus influenzae (strain 86-028NP): NTHI1757, N(4)-acetylcytidine amidohydrolase (Q4QKA6; by sequence model)
- Haemophilus influenzae (strain ATCC 51907 / DSM 11121 / KW20 / Rd): HI_1394, N(4)-acetylcytidine amidohydrolase (P44172; by sequence model)
- Haemophilus influenzae (strain PittEE): CGSHiEE_04535, N(4)-acetylcytidine amidohydrolase (A5UC01; by sequence model)
- Klebsiella pneumoniae subsp. pneumoniae (strain ATCC 700721 / MGH 78578): KPN78578_32640, N(4)-acetylcytidine amidohydrolase (A6TDQ4; by sequence model)
- Klebsiella variicola (strain 342) (Klebsiella pneumoniae): KPK_0770, N(4)-acetylcytidine amidohydrolase (B5XUE4; by sequence model)
- Moritella marina (Vibrio marinus): N(4)-acetylcytidine amidohydrolase (Q9RA13; by sequence model)
- Pasteurella multocida (strain Pm70): PM1447, N(4)-acetylcytidine amidohydrolase (Q9CL02; by sequence model)
- Salmonella agona (strain SL483): yqfB, N(4)-acetylcytidine amidohydrolase (B5F5H4; by sequence model)
- Salmonella arizonae (strain ATCC BAA-731 / CDC346-86 / RSK2980): yqfB, N(4)-acetylcytidine amidohydrolase (A9MRH4; by sequence model)
- Salmonella choleraesuis (strain SC-B67): yqfB, N(4)-acetylcytidine amidohydrolase (Q57K65; by sequence model)
- Salmonella dublin (strain CT_02021853): yqfB, N(4)-acetylcytidine amidohydrolase (B5FUG3; by sequence model)
- Salmonella enteritidis PT4 (strain P125109): yqfB, N(4)-acetylcytidine amidohydrolase (B5QXH7; by sequence model)
- Salmonella gallinarum (strain 287/91 / NCTC 13346): yqfB, N(4)-acetylcytidine amidohydrolase (B5RE11; by sequence model)
- Salmonella heidelberg (strain SL476): yqfB, N(4)-acetylcytidine amidohydrolase (B4TGX0; by sequence model)
- Salmonella newport (strain SL254): yqfB, N(4)-acetylcytidine amidohydrolase (B4T545; by sequence model)
- Salmonella paratyphi A (strain AKU_12601): yqfB, N(4)-acetylcytidine amidohydrolase (B5BFL5; by sequence model)
- Salmonella paratyphi A (strain ATCC 9150 / SARB42): yqfB, N(4)-acetylcytidine amidohydrolase (Q5PJF2; by sequence model)
- Salmonella paratyphi B (strain ATCC BAA-1250 / SPB7): yqfB, N(4)-acetylcytidine amidohydrolase (A9N3M7; by sequence model)
- Salmonella paratyphi C (strain RKS4594): yqfB, N(4)-acetylcytidine amidohydrolase (C0PY23; by sequence model)
- Salmonella schwarzengrund (strain CVM19633): yqfB, N(4)-acetylcytidine amidohydrolase (B4TUR7; by sequence model)
- Salmonella typhi: yqfB, N(4)-acetylcytidine amidohydrolase (Q8Z3X3; by sequence model)
- Salmonella typhimurium (strain LT2 / SGSC1412 / ATCC 700720): yqfB, N(4)-acetylcytidine amidohydrolase (Q8ZM79; by sequence model)
- Serratia proteamaculans (strain 568): Spro_2802, N(4)-acetylcytidine amidohydrolase (A8GFL3; by sequence model)
- Shewanella baltica (strain OS155 / ATCC BAA-1091): Sbal_2524, N(4)-acetylcytidine amidohydrolase (A3D5K4; by sequence model)
- Shewanella baltica (strain OS185): Shew185_2517, N(4)-acetylcytidine amidohydrolase (A6WPB5; by sequence model)
- Shewanella baltica (strain OS195): Sbal195_2637, N(4)-acetylcytidine amidohydrolase (A9L543; by sequence model)
- Shewanella baltica (strain OS223): Sbal223_1827, N(4)-acetylcytidine amidohydrolase (B8E759; by sequence model)
- Shewanella oneidensis (strain ATCC 700550 / JCM 31522 / CIP 106686 / LMG 19005 / NCIMB 14063 / MR-1): SO_1922, N(4)-acetylcytidine amidohydrolase (Q8EFP8; by sequence model)
- Shewanella putrefaciens (strain CN-32 / ATCC BAA-453): Sputcn32_2278, N(4)-acetylcytidine amidohydrolase (A4Y7R6; by sequence model)
- Shewanella sp. (strain ANA-3): Shewana3_1701, N(4)-acetylcytidine amidohydrolase (A0KVW5; by sequence model)
- Shewanella sp. (strain MR-4): Shewmr4_1625, N(4)-acetylcytidine amidohydrolase (Q0HJR6; by sequence model)
- Shewanella sp. (strain MR-7): Shewmr7_1700, N(4)-acetylcytidine amidohydrolase (Q0HW12; by sequence model)
- Shewanella sp. (strain W3-18-1): Sputw3181_1730, N(4)-acetylcytidine amidohydrolase (A1RIS2; by sequence model)
- Shigella boydii serotype 18 (strain CDC 3083-94 / BS512): yqfB, N(4)-acetylcytidine amidohydrolase (B2U0R7; by sequence model)
- Shigella boydii serotype 4 (strain Sb227): yqfB, N(4)-acetylcytidine amidohydrolase (Q31WG2; by sequence model)
- Shigella dysenteriae serotype 1 (strain Sd197): yqfB, N(4)-acetylcytidine amidohydrolase (Q32BW4; by sequence model)
- Shigella sonnei (strain Ss046): yqfB, N(4)-acetylcytidine amidohydrolase (Q3YXX0; by sequence model)
- Vibrio atlanticus (strain LGP32) (Vibrio splendidus (strain Mel32)): VS_1232, N(4)-acetylcytidine amidohydrolase (B7VN21; by sequence model)
- Vibrio campbellii (strain ATCC BAA-1116): VIBHAR_05196, N(4)-acetylcytidine amidohydrolase (A7N681; by sequence model)
- Vibrio cholerae serotype O1 (strain ATCC 39315 / El Tor Inaba N16961): VC_1576, N(4)-acetylcytidine amidohydrolase (Q9KRR0; by sequence model)
- Vibrio cholerae serotype O1 (strain ATCC 39541 / Classical Ogawa 395 / O395): VC0395_A1180, N(4)-acetylcytidine amidohydrolase (A5F7V7; by sequence model)
- Vibrio cholerae serotype O1 (strain M66-2): VCM66_1516, N(4)-acetylcytidine amidohydrolase (C3LMQ4; by sequence model)
- Vibrio parahaemolyticus serotype O3:K6 (strain RIMD 2210633): VPA1414, N(4)-acetylcytidine amidohydrolase (Q87GA3; by sequence model)
- Vibrio vulnificus (strain CMCP6): VV2_0047, N(4)-acetylcytidine amidohydrolase (Q8D7V1; by sequence model)
- Vibrio vulnificus (strain YJ016): VVA0554, N(4)-acetylcytidine amidohydrolase (Q7MEW6; by sequence model)
- Yersinia enterocolitica serotype O:8 / biotype 1B (strain NCTC 13174 / 8081): YE1787, N(4)-acetylcytidine amidohydrolase (A1JLM9; by sequence model)
- Yersinia pestis: YPO1778, N(4)-acetylcytidine amidohydrolase (Q8ZFD6; by sequence model)
- Yersinia pestis (strain Pestoides F): YPDSF_1345, N(4)-acetylcytidine amidohydrolase (A4TKC4; by sequence model)
- Yersinia pestis bv. Antiqua (strain Angola): YpAngola_A1631, N(4)-acetylcytidine amidohydrolase (A9R5W6; by sequence model)
- Yersinia pestis bv. Antiqua (strain Antiqua): YPA_1150, N(4)-acetylcytidine amidohydrolase (Q1C8V5; by sequence model)
- Yersinia pestis bv. Antiqua (strain Nepal516): YPN_2345, N(4)-acetylcytidine amidohydrolase (Q1CH57; by sequence model)
- Yersinia pseudotuberculosis serotype I (strain IP32953): YPTB1654, N(4)-acetylcytidine amidohydrolase (Q66BW2; by sequence model)
- Yersinia pseudotuberculosis serotype IB (strain PB1/+): YPTS_1778, N(4)-acetylcytidine amidohydrolase (B2K0H6; by sequence model)
- Yersinia pseudotuberculosis serotype O:1b (strain IP 31758): YpsIP31758_2348, N(4)-acetylcytidine amidohydrolase (A7FJ89; by sequence model)
- Yersinia pseudotuberculosis serotype O:3 (strain YPIII): YPK_2444, N(4)-acetylcytidine amidohydrolase (B1JP35; by sequence model)

Literature: PMID:31964920
